# gap junction
Organism: Homo sapiens
Source: Ramilowski_location, functional category of intercellular communication

Members (20):
- GJA1, GJA3, GJA4, GJA5, GJA8, GJB1, GJB2, GJB3, GJB4, GJB5, GJB6, GJC1, GJC2, GJD2, GJD3, MIP, PANX1, PANX2, PANX3, TJP1